MNXR105949: Amino Acid-Polyamine-Organocation (APC)

Reaction: L-histidine (MNXM1107769) [side 1] + glycine (MNXM29) [side 2] = L-histidine (MNXM1107769) [side 2] + glycine (MNXM29) [side 1]
Mass and charge balanced. Transport between compartments.
Compounds:
- L-histidine (MNXM1107769; chebi:57595), C6H9N3O2, charge 0, SMILES [NH3+][C@@H](CC1=CNC=N1)C(=O)[O-]
- glycine (MNXM29; chebi:57305), C2H5NO2, charge 0, SMILES [NH3+]CC(=O)[O-]
EC numbers: 2.A.3.8.15

The same reaction in each source database:
- BiGG r2040 (Amino Acid-Polyamine-Organocation (APC)): L-Histidine [cytosol] + Glycine [extracellular] = Glycine [cytosol] + L-Histidine [extracellular]
- VMH r2040: Glycine [cytosol] + L-histidine [extracellular] => Glycine [extracellular] + L-histidine [cytosol]
